GZMB (granzyme B (granzyme 2, cytotoxic T-lymphocyte-associated serine esterase 1))
Signalling relations curated in SPIKE. Organism: Homo sapiens.

Downstream: GZMB activates (+) CASP3 by proteolytic processing [Ch?vez-Gal?n 2009, PMID 19254476]
Downstream: GZMB activates (+) Tubulin alpha by protein degradation, acting on TUBA4B [Goping 2006, PMID 16495481]
Downstream: GZMB activates (+) BID by proteolytic processing [Heibein 2000, PMID 11085742]
Downstream: GZMB activates (+) CASP7 by proteolytic processing [Rousalova 2010, PMID 21042704]
Downstream: GZMB activates (+) MOMPP by indirect. 1). GrB cleaves and activates the cytosolic BH3-only protein Bid, which C-terminal proteolytic fragment, t(c)Bid, translocates to outer mitochondrial membrane and promotes its permeabilization. 2). The proteolytic disruption of the Mcl-1-Bim complex at OMM by GrB GrB cleaves the Mcl-1 component of the complex relieving the OMM-permeabilizing activity of Bim. 3) Deregulation of mitochondrial membrane potential by mitochondrial insertion of granzyme B and direct Hax-1 cleavage [Rousalova 2010, PMID 21042704] [Han 2010, PMID 20388708]
Downstream: GZMB inhibits (-) HAX1 by proteolytic processing [Han 2010, PMID 20388708]
Downstream: GZMB activates (+) BAD by proteolytic processing [Condorelli 2001, PMID 11287608]
Interacts with: SERPINB9 (IP) [PMID 16189514]; SRGN (IP) [PMID 11911826, 16713569]; PRF1 (IP) [PMID 11911826]; ELANE [PMID 9404514]; CASP9 (IP) [PMID 16189514]; DBP [PMID 17363894]